Relations between molecules in a Homo sapiens pathway from INOH.
The pairs below are inferred automatically from reactions and complexes. Any citations are for those, not for the pair itself. Where INOH names a whole class, such as kinases, every member is listed, tested or not.

- Each of L-Fucose 1-phosphate, GDP-L-fucose is consumed under control of FPGT.
- L-Fucose 1-phosphate is used to produce GDP-L-fucose.
- GDP-L-fucose is used to produce L-Fucose 1-phosphate.
- FPGT controls production of GDP-L-fucose, L-Fucose 1-phosphate.
- GDP-L-fucose reacts with Diphosphate.

Genes (1): FPGT
Small molecules (3): Diphosphate; GDP-L-fucose; L-Fucose 1-phosphate

Pathway: GTP + L-Fucose 1-phosphate = GDP-L-fucose + Pyrophosphate ( Fructose and Mannose metabolism )